MNXR135271: 11beta,21-Dihydroxy-5beta-pregnane-3,20-dione:(acceptor)

Reaction: AH2 + corticosterone = 5beta-dihydrocorticosterone + A
Not balanced or not checked.
EC numbers: 1.3.99.6 (3-oxo-5beta-steroid 4-dehydrogenase)

The same reaction in each source database:
- ModelSEED rxn06506 (11beta,21-Dihydroxy-5beta-pregnane-3,20-dione:(acceptor); delta4-oxidoreductase): 5beta-Pregnane-11beta,21-diol-3,20-dione + A = Corticosterone + AH2
